GIT2: innate immunity interactions
Curated in InnateDB. Organism: Homo sapiens.

Cleavage reaction involving GIT2 and Casp7 (cleavage; Casp7 as enzyme, GIT2 as enzyme target). protease assay, PMID 18667412
GIT2 interacts with IKBKG (physical association). coimmunoprecipitation, epithelial cell, embryonic kidney cell line, PMID 21988832; affinity chromatography technology, PMID 21988832
GIT2 interacts with TNIP1 (physical association). coimmunoprecipitation, epithelial cell, embryonic kidney cell line, PMID 21988832; affinity chromatography technology, PMID 21988832
GIT2 interacts with TRAF1 (physical association). coimmunoprecipitation, epithelial cell, embryonic kidney cell line, PMID 21988832; affinity chromatography technology, PMID 21988832
GIT2 interacts with TSN (physical association). coimmunoprecipitation, epithelial cell, embryonic kidney cell line, PMID 21988832; affinity chromatography technology, PMID 21988832